A compound

[Properties]
- Formula: C26H35N5O12S
- Exact mass: 641.2003
- Mol weight: 641.65

The compound described above: Cyclothialidine
KEGG compound C12057

[Cross-references]
- CAS: 147214-63-9
- PubChem: 14212
- ChEBI: 29566
- KNApSAcK: C00016928
- NIKKAJI: J1.613.944K J565.495E
